Pathway figure: Hepatocyte growth factor (HGF)–cMET axis signaling network and ongoing targeted therapy strategies
Paper: Targeting the Hepatocyte Growth Factor–cMET Axis in Cancer Therapy. George R. Blumenschein, et al. J Clin Oncol. 2012 Sep 10;30(26):3287-3296. PMC3434988, Fig 1
Possible Homo sapiens genes, matched automatically to the figure's text: HGF, EGFR, RPTOR, GAR1

Caption: The hepatocyte growth factor (HGF)–cMET axis signaling network and ongoing targeted therapy strategies. The pathway, which transduces invasive growth signals from mesenchymal to epithelial cells (secreted by mesenchymal cells), is activated by HGFA and binds to the cMET receptor on epithelial cells. cMET kinase activation results in trans-autophosphorylation and binding of adaptor proteins, forming scaffolds for recruitment and activation of signaling proteins. Signals generated from these structures lead to activation of signaling pathways related to increased proliferation, survival, motility, invasiveness, and stimulation of angiogenesis. EGFR, epidermal growth factor receptor; FAK, focal adhesion kinase; GRB2, growth factor receptor–bound protein 2; HER, human epidermal growth factor receptor; mTOR, mammalian target of rapamycin; PI3K, phosphatidylinositol 3-kinase; RAS, renin–angiotensin system; STAT, signal transducer and activator of transcription.
